Autophagy plays a double-edged sword role in liver diseases
Autophagy plays a double-edged sword role in liver diseases. Jing-chao Zhou, et al. J Physiol Biochem. 2022;78(1):9-17. PMC8873123, F2

Autophagy plays an antitumor role in liver cancer. Sorafenib resistance and autophagy in HCC. Sorafenib inhibits autophagy by activating ATK/mTOR and AMPK pathway, resulting in drug resistance. Sorafenib inhibits autophagy process by changing multiple ATGs activity. In addition, sorafenib and its novel derivative, sc-59, inhibit the binding of Mcl-1 to Beclin 1. Autophagy is associated with apoptosis through protein Rb, and the formation of LC3-II is interfered by sorafenib, causing autophagy inhibition and drug resistance that inhibit cell apoptosis
